5-formyltetrahydrofolate cyclo-ligase (FAU1, YER183C, UniProt P40099); also called 5,10-methenyl-tetrahydrofolate synthetase, MTHFS, Methenyl-THF synthetase

Organism: Saccharomyces cerevisiae S288C
EC: 6.3.3.2
Location: Mitochondrion
General function: Involved in ATP binding
Specific function: Utilizes 5-formyltetrahydrofolate (folinic acid) as substrate in an alternative way of folate biosynthesis

Pathways:
One carbon pool by folate (ec00670)

Reactions:
Adenosine triphosphate + N5-Formyl-THF => (6R)-5,10-Methenyltetrahydrofolic acid + phosphate + ADP

Metabolites:
Adenosine triphosphate; 5,10-Methenyltetrahydrofolic acid; N5-Formyl-THF; (6R)-5,10-Methenyltetrahydrofolic acid; 5-Formyltetrahydrofolic acid; 5,10-Methenyltetrahydrofolate; phosphate; ADP

Gene Ontology:
Function: cyclo-ligase activity; catalytic activity; 5-formyltetrahydrofolate cyclo-ligase activity; ligase activity; ligase activity, forming carbon-nitrogen bonds; binding; nucleoside binding; purine nucleoside binding; adenyl nucleotide binding; adenyl ribonucleotide binding; ATP binding
Process: cellular aromatic compound metabolic process; folic acid and derivative metabolic process; folic acid and derivative biosynthetic process; metabolic process; cellular metabolic process

References:
PMID 9169868, PMID 11923304, PMID 14562106, PMID 14576278, PMID 19756047